Pathway: tRNA-queuosine biosynthesis
Organism: Bacillus cereus (strain AH187)

Class: tRNA modification

Member: S-adenosylmethionine:tRNA ribosyltransferase-isomerase, gene queA (BCAH187_A4552), UniProt B7HQH7, EC 2.4.99.17
  7-aminomethyl-7-carbaguanosine(34) in tRNA + S-adenosyl-L-methionine = epoxyqueuosine(34) in tRNA + adenine + L-methionine + 2 H(+) [RHEA:32155]
  Location: Cytoplasm
  Function: Transfers and isomerizes the ribose moiety from AdoMet to the 7-aminomethyl group of 7-deazaguanine (preQ1-tRNA) to give epoxyqueuosine (oQ-tRNA).
  Evidence for the pathway: by sequence model
Member: NADPH-dependent 7-cyano-7-deazaguanine reductase, gene queF (BCAH187_A1500), UniProt B7HK66, EC 1.7.1.13
  7-aminomethyl-7-carbaguanine + 2 NADP(+) = 7-cyano-7-carbaguanine + 2 NADPH + 3 H(+) [RHEA:13409]
  Location: Cytoplasm
  Function: Catalyzes the NADPH-dependent reduction of 7-cyano-7-deazaguanine (preQ0) to 7-aminomethyl-7-deazaguanine (preQ1).
  Evidence for the pathway: by sequence model
Member: Queuine tRNA-ribosyltransferase, gene tgt (BCAH187_A4551), UniProt B7HQH6, EC 2.4.2.29
  7-aminomethyl-7-carbaguanine + guanosine(34) in tRNA = 7-aminomethyl-7-carbaguanosine(34) in tRNA + guanine [RHEA:24104]
  Cofactors: Zn(2+)
  Evidence for the pathway: by sequence model
